Salb-GEM: Energy Production and Conversion
Organism: Streptomyces albus J1074
1 reaction and 1 gene.
The model file names no subsystems; reactions are grouped by the subsystem or pathway that their identifiers have in BiGG, VMH, KEGG or MetaCyc, so a group may be only a fragment of its pathway.

1. pyruvate oxidase (POX3), EC 1.2.2.2
   Flavin adenine dinucleotide oxidized + H2O + Pyruvate → Acetate + CO2 + Flavin adenine dinucleotide reduced  (cytoplasm)
   Genes: XNR_0668
   Note: Included by getModelFromHomology